Pathway: 1-deoxy-D-xylulose 5-phosphate biosynthesis
Organism: Dictyoglomus turgidum (strain DSM 6724 / Z-1310)

Class: Metabolic intermediate biosynthesis

Sub-pathway: 1-deoxy-D-xylulose 5-phosphate from D-glyceraldehyde 3-phosphate and pyruvate
Step 1 of 1: 1-deoxy-D-xylulose-5-phosphate synthase, gene dxs (Dtur_1044), UniProt B8E247, EC 2.2.1.7
  D-glyceraldehyde 3-phosphate + pyruvate + H(+) = 1-deoxy-D-xylulose 5-phosphate + CO2 [RHEA:12605]
  Cofactors: Mg(2+), thiamine diphosphate
  Evidence for the pathway: by sequence model
